GMP biosynthesis in Cupriavidus metallidurans (strain ATCC 43123 / DSM 2839 / NBRC 102507 / CH34) (Ralstonia metallidurans)

Class: Purine metabolism

Sub-pathway: GMP from XMP (L-Gln route)
Step 1 of 1: GMP synthase [glutamine-hydrolyzing], gene guaA (Rmet_1463), UniProt Q1LND0, EC 6.3.5.2
  XMP + L-glutamine + ATP + H2O = GMP + L-glutamate + AMP + diphosphate + 2 H(+) [RHEA:11680]
  Function: Catalyzes the synthesis of GMP from XMP.
  Evidence for the pathway: by sequence model
